# treBC

Organism: Escherichia coli K-12 MG1655
Source: RegulonDB 14.5
Location: 4463054-4466180, reverse strand
Promoter sequences: the transcription start is the capital letter

Genes in order:
1. treB (b4240): trehalose-specific PTS enzyme IIBC component
2. treC (b4239): trehalose-6-phosphate hydrolase

Transcription units:
- treB, treC, from promoter treBp (sigma70), start -30 from treB, sequence tcgctgcgtttcgggaacgttcccgtttttaaatttttccgcgcaatatattctgcagccAaccaaaaatgtcatctgcca; activated by ArcA-phosphorylated, CRP-cyclic-AMP, Cra; repressed by TreR. Confirmed evidence, PMID 7608078, 9148912, 31186337.
